Quantitative Measurement of Redox State in Human Brain by 31P MRS at 7T with Spectral Simplification and Inclusion of Multiple Nucleotide Sugar Components in Data Analysis
Quantitative Measurement of Redox State in Human Brain by 31P MRS at 7T with Spectral Simplification and Inclusion of Multiple Nucleotide Sugar Components in Data Analysis. Jimin Ren, et al. Magn Reson Med. ;84(5):2338-2351. PMC7396304, F1

(A) Coupling of NAD(H) redox reactions with metabolic pathways in glycolysis and mitochondrial TCA cycle. (B) Production of UDP-Gal and UDP-Glc in the Leloir pathway (LP), and of UDP-GalNAc and UDP-GlcNAc in the hexoamine biosynthetic pathway (HBP). Abbreviations: ATP, adenosine triphosphate; NAD(H), nicotinamide adenine dinucleotides (reflecting the sum NAD+ and NADH); UDP, Uridine diphosphate; UDP-Gal, UDP-galactose; UDP-Glc, UDP-glucose; UDP-GalNAc, UDP-N-acetyl-galactose; and UDP-GlcNAc, UDP-N-acetyl-glucose; UDP(G) reflects the sum of UDP-Gal, UDP-Glc, UDP-GalNAc, and UDP-GlcNAc. Enzymes in the numbered steps: 1. glucose-1-phosphate uridyltransferase; 2. galactose-1-phosphate uridyltransferase; 3. UDP-galactose 4-epimerase; 4. UDP-N-acetyl-glucosamine diphosphorylase; and 5. UDP-N-acetyl-glucosamine 4-epimerase.

Candidate Homo sapiens genes, from OCR of the figure and alias matching: GAPDH, MDH2, GLC1P
